A biochemical reaction

Equation
3,5-Dichloro-2-methylmuconolactone <=> 3-Chloro-2-methyldienelactone + Hydrochloric acid

Compounds
  Hydrochloric acid (C01327, HCl)
  3,5-Dichloro-2-methylmuconolactone (C18308, C7H6Cl2O4)
  3-Chloro-2-methyldienelactone (C18309, C7H5ClO4)

Substrate-product pairs
  3,5-Dichloro-2-methylmuconolactone / 3-Chloro-2-methyldienelactone (RC02465)

Pathways
  Toluene degradation (map00623)
  Microbial metabolism in diverse environments (map01120)

This reaction is chloromuconate cycloisomerase.
KEGG reaction R09217

Enzymes
  chloromuconate cycloisomerase (EC 5.5.1.7)

Orthologs
  chloromuconate cycloisomerase (K01860)
